Causal activity model. Organism: Mus musculus.

1. activity of Gpr162 [direct assay: PMID 25275856]
   occurs in: amygdala [PMID 25275856]

2. activity of Gpr162 [direct assay: PMID 25275856]
   occurs in: hypothalamus [PMID 25275856]

3. activity of Gpr162 [direct assay: PMID 25275856]
   occurs in: neuron [PMID 25275856]

4. activity of Gpr162 [direct assay: PMID 25275856]
   occurs in: ventral tegmental area [PMID 25275856]

Gene products: Gpr162

Model: Gpr162 mouse PMID:25275856